NBP2 (SGD:S000002569)
GO-CAM causal activity model. Organism: Saccharomyces cerevisiae S288C.

Annotated activities:
- NBP2 acts in negative regulation of MAPK cascade (part of fungal-type cell wall organization or biogenesis; input SLT2) [PMID 22570491]
- NBP2 acts in negative regulation of MAPK cascade [PMID 14685261]
- NBP2 has protein-macromolecule adaptor activity; input PBS2; input PTC1 [PMID 14685261]
Other statements:
- NBP2 (located in cytoplasm) [PMID 14573466]
- NBP2 (located in nucleus) [PMID 11914276]